An enzyme

Reaction
urea = cyanamide + H2O

Reactions in KEGG
Urea <=> Cyanamide + H2O (R00778)

Substrates
urea

Products
cyanamide; H2O

Pathways
Atrazine degradation (map00791)
Microbial metabolism in diverse environments (map01120)

The enzyme described above: cyanamide hydratase
EC 4.2.1.69
Class: Lyases > Carbon-oxygen lyases > Hydro-lyases
Systematic name: urea hydro-lyase (cyanamide-forming)
Also called: urea hydro-lyase

Orthologs
cyanamide hydratase (DDI2_3, K06035): budding yeast DDI3, DDI2

History
EC 4.2.1.69 created 1976

References
Stransky H and Amberger A. Isolation and properties of a cyanamide hydratase (EC 4.2.1) from Myrothecium verrucaria. Z Pflanzenphysiol 70:74-87 (1973)
